# serC regulon

Organism: Sinorhizobium meliloti 1021
Source: RegPrecise 3
Regulator type: RNA regulatory element
Size: 2 genes in 1 operons
Method: comparative genomics reconstruction; positions are relative to the first gene's start codon

Regulated operons:
- serC-serA. Element: GCGGCGGGACACCCC... at -51 (score 71). Genes: serC (SMc00640): Phosphoserine aminotransferase (EC 2.6.1.52); serA (SMc00641): D-3-phosphoglycerate dehydrogenase (EC 1.1.1.95).

Biological process: Serine biosynthesis
Regulator family: RF00517
Regulog: serC - Rhizobiales
